N(6)-dodecanoyl-L-lysyl-[protein] + NAD(+) + H2O = 2''-O-dodecanoyl-ADP-D-ribose + nicotinamide + L-lysyl-[protein]
Rhea reaction RHEA:70627

Left side:
- N(6)-dodecanoyl-L-lysyl-[protein]: GENERIC:17933; reactive part N(6)-dodecanoyl-L-lysine residue (CHEBI:143221)
- NAD(+) [NAD(1−)]: CHEBI:57540; formula C21H26N7O14P2, charge -1; SMILES NC(=O)c1ccc[n+]([C@@H]2O[C@H](COP(=O)([O-])OP(=O)([O-])OC[C@H]3O[C@@H](n4cnc5c(N)ncnc54)[C@H](O)[C@@H]3O)[C@@H](O)[C@H]2O)c1
- H2O [water]: CHEBI:15377; formula H2O, charge 0; SMILES O
Right side:
- 2''-O-dodecanoyl-ADP-D-ribose [2''-O-dodecanoyl-ADP-D-ribose(2−)]: CHEBI:189687; formula C27H43N5O15P2, charge -2; SMILES CCCCCCCCCCCC(=O)O[C@H]1C(O)O[C@H](COP(=O)([O-])OP(=O)([O-])OC[C@H]2O[C@@H](n3cnc4c(N)ncnc43)[C@H](O)[C@@H]2O)[C@H]1O
- nicotinamide: CHEBI:17154; formula C6H6N2O, charge 0; SMILES NC(=O)c1cccnc1
- L-lysyl-[protein]: GENERIC:9752; reactive part L-lysine residue (CHEBI:29969)
Reaction SMILES (left to right): *N[C@@H](CCCCNC(=O)CCCCCCCCCCC)C(*)=O.NC(=O)C1=CC=C[N+]([C@@H]2O[C@H](COP(=O)([O-])OP(=O)([O-])OC[C@H]3O[C@@H](N4C=NC5=C4N=CN=C5N)[C@H](O)[C@@H]3O)[C@@H](O)[C@H]2O)=C1.[H]O[H]>>CCCCCCCCCCCC(=O)O[C@H]1C(O)O[C@H](COP(=O)([O-])OP(=O)([O-])OC[C@H]2O[C@@H](N3/C=N\C4=C(N)N=CN=C43)[C@H](O)[C@@H]2O)[C@H]1O.NC(=O)C1=CC=CN=C1.*N[C@@H](CCCC[NH3+])C(*)=O
Status: approved, chemically balanced.
Gene Ontology function: GO:0141218 NAD-dependent protein lysine deacylase activity
Specific form of: N(6)-acyl-L-lysyl-[protein] + NAD(+) + H2O = 2''-O-acyl-ADP-D-ribose + nicotinamide + L-lysyl-[protein] (RHEA:54172)

Literature: PMID:24052263
